tris(chloroethyl)phosphate
Caenorhabditis elegans, Comparative Toxicogenomics Database, MeSH C031324

Effects on cell and tissue processes:
- tris(chloroethyl)phosphate results in decreased adult feeding behavior (PMID 27566445)
- tris(chloroethyl)phosphate results in decreased nematode larval development (PMID 27566445)
- tris(chloroethyl)phosphate results in decreased regulation of mitochondrial membrane permeability, in Mitochondria (PMID 27566445)
- tris(chloroethyl)phosphate results in decreased sexual reproduction (PMID 27566445)
